Organism: Homo sapiens

Ligands in cell-cell communication lists:
1. CCL14 (C-C motif chemokine 14): listed by CellCall (via LIANA), CellChatDB (via LIANA), CellChatDB v2, CellPhoneDB (via LIANA), CellPhoneDB v5, CellTalkDB, Cellinker (via LIANA), ConnectomeDB2025, Guide to Pharmacology (via LIANA), ICELLNET (via LIANA), ICELLNET v2, Kirouac 2010 (via LIANA), LIANA consensus, LRdb, NicheNet v1, NicheNet v2, OmniPath ligrecextra, Pavlicev 2017, Qiao 2014, Ramilowski 2015, Raredon 2019, connectomeDB2020, iTALK; CCL signalling; secreted signaling; KEGG: hsa04060; Signaling by Chemokines; ligand-receptor; Chemokine: CC; secreted ligand; literature supported; stimulation; cytokine; CCL; PMID 24218476, 22633458, 9687537, 12381680, 11085751, 9405404, 9346309, 15905581, 20483925, 9548457
2. CCL3 (C-C motif chemokine 3): listed by CellCall (via LIANA), CellChatDB (via LIANA), CellChatDB v2, CellPhoneDB (via LIANA), CellPhoneDB v5, CellTalkDB, Cellinker (via LIANA), ConnectomeDB2025, Guide to Pharmacology (via LIANA), ICELLNET (via LIANA), ICELLNET v2, Kirouac 2010 (via LIANA), LIANA consensus, LRdb, NicheNet v1, NicheNet v2, OmniPath ligrecextra, Pavlicev 2017, Qiao 2014, Ramilowski 2015, Raredon 2019, connectomeDB2020, iTALK; CCL signalling; secreted signaling; KEGG: hsa04060; Signaling by Chemokines; ligand-receptor; Chemokine: CC; secreted ligand; literature supported; stimulation; cytokine; CCL; PMID 24218476, 22633458, 10699158, 9115216, 12381680, 11170631, 9624164, 8530354, 10660125, 10202040, 7545673, 10488147, 10498628, 10734056, 7622448, 23765404, 9687537, 9169459, 9336350, 10910894, 9207005, 20219869
3. CCL5 (C-C motif chemokine 5): listed by Baccin 2019 (via LIANA), CellCall (via LIANA), CellChatDB (via LIANA), CellChatDB v2, CellPhoneDB (via LIANA), CellPhoneDB v5, CellTalkDB, Cellinker (via LIANA), ConnectomeDB2025, Guide to Pharmacology (via LIANA), ICELLNET (via LIANA), ICELLNET v2, Kirouac 2010 (via LIANA), LIANA consensus, LRdb, NicheNet v1, NicheNet v2, OmniPath ligrecextra, Pavlicev 2017, Qiao 2014, Ramilowski 2015, connectomeDB2020, iTALK; CCL signalling; secreted signaling; KEGG: hsa04060; Signaling by Chemokines; ligand-receptor; Chemokine: CC; secreted ligand; literature supported; stimulation; cytokine; PMID 24218476, 22633458, 10699158, 9624164, 8530354, 9289016, 11116158, 14637022, 12270118, 7545673, 10734056, 7622448, 9115216, 9336350, 10910894, 11449371
4. CCL7 (C-C motif chemokine 7): listed by Baccin 2019 (via LIANA), CellCall (via LIANA), CellChatDB (via LIANA), CellChatDB v2, CellPhoneDB (via LIANA), CellPhoneDB v5, CellTalkDB, Cellinker (via LIANA), ConnectomeDB2025, Guide to Pharmacology (via LIANA), ICELLNET (via LIANA), ICELLNET v2, Kirouac 2010 (via LIANA), LIANA consensus, LRdb, NicheNet v1, NicheNet v2, OmniPath ligrecextra, Pavlicev 2017, Qiao 2014, Ramilowski 2015, connectomeDB2020, iTALK; CCL signalling; secreted signaling; KEGG: hsa04060; Signaling by Chemokines; ligand-receptor; Chemokine: CC; secreted ligand; literature supported; stimulation; cytokine; PMID 24218476, 22633458, 10699158, 9115216, 12381680, 11994538, 8530354, 7545673, 14991608, 9336350
5. CCL8 (C-C motif chemokine 8): listed by Baccin 2019 (via LIANA), CellCall (via LIANA), CellChatDB (via LIANA), CellChatDB v2, CellPhoneDB (via LIANA), CellPhoneDB v5, CellTalkDB, Cellinker (via LIANA), ConnectomeDB2025, Guide to Pharmacology (via LIANA), ICELLNET (via LIANA), ICELLNET v2, Kirouac 2010 (via LIANA), LIANA consensus, LRdb, NicheNet v1, NicheNet v2, OmniPath ligrecextra, Pavlicev 2017, Qiao 2014, Ramilowski 2015, connectomeDB2020, iTALK; CCL signalling; secreted signaling; KEGG: hsa04060; Signaling by Chemokines; ligand-receptor; Chemokine: CC; secreted ligand; literature supported; stimulation; cytokine; PMID 24218476, 22633458, 10699158, 9115216, 8530354, 7545673, 12381680, 11994538
6. CCL15 (C-C motif chemokine 15): listed by CellCall (via LIANA), CellChatDB (via LIANA), CellChatDB v2, CellPhoneDB (via LIANA), CellPhoneDB v5, CellTalkDB, Cellinker (via LIANA), ConnectomeDB2025, Guide to Pharmacology (via LIANA), ICELLNET (via LIANA), ICELLNET v2, Kirouac 2010 (via LIANA), LIANA consensus, LRdb, NicheNet v1, NicheNet v2, OmniPath ligrecextra, Pavlicev 2017, Qiao 2014, Ramilowski 2015, connectomeDB2020, iTALK; CCL signalling; secreted signaling; KEGG: hsa04060; Signaling by Chemokines; ligand-receptor; Chemokine: CC; secreted ligand; literature supported; stimulation; cytokine; PMID 9346309, 10699158, 9548457, 34949837, 15905581, 12381680
7. CCL23 (C-C motif chemokine 23): listed by CellCall (via LIANA), CellChatDB (via LIANA), CellChatDB v2, CellPhoneDB (via LIANA), CellPhoneDB v5, CellTalkDB, Cellinker (via LIANA), ConnectomeDB2025, Guide to Pharmacology (via LIANA), ICELLNET (via LIANA), ICELLNET v2, Kirouac 2010 (via LIANA), LIANA consensus, LRdb, NicheNet v1, NicheNet v2, OmniPath ligrecextra, Pavlicev 2017, Qiao 2014, Ramilowski 2015, connectomeDB2020, iTALK; CCL signalling; secreted signaling; KEGG: hsa04060; Signaling by Chemokines; ligand-receptor; Chemokine: CC; secreted ligand; literature supported; stimulation; cytokine; PMID 24218476, 22633458, 10699158, 9886417, 12381680, 9558365, 10660125, 16304045
8. CCL16 (C-C motif chemokine 16): listed by CellCall (via LIANA), CellChatDB (via LIANA), CellChatDB v2, CellPhoneDB (via LIANA), CellPhoneDB v5, CellTalkDB, Cellinker (via LIANA), ConnectomeDB2025, ICELLNET (via LIANA), ICELLNET v2, Kirouac 2010 (via LIANA), LIANA consensus, LRdb, NicheNet v1, NicheNet v2, OmniPath ligrecextra, Pavlicev 2017, Qiao 2014, Ramilowski 2015, connectomeDB2020, iTALK; CCL signalling; secreted signaling; KEGG: hsa04060; Signaling by Chemokines; ligand-receptor; Chemokine: CC; secreted ligand; literature supported; stimulation; cytokine; PMID 24218476, 22633458, 11470772, 10910894
9. CCL26 (C-C motif chemokine 26): listed by CellCall (via LIANA), CellPhoneDB (via LIANA), CellPhoneDB v5, CellTalkDB, Cellinker (via LIANA), ConnectomeDB2025, ICELLNET (via LIANA), ICELLNET v2, LIANA consensus, LRdb, NicheNet v1, NicheNet v2, OmniPath ligrecextra, Qiao 2014, Ramilowski 2015, connectomeDB2020, iTALK; Signaling by Chemokines; ligand-receptor; Chemokine: CC; secreted ligand; literature supported; predicted; stimulation; cytokine; PMID 24218476, 22633458, 15039444
10. CCL3L1 (C-C motif chemokine 3-like 1): listed by Baccin 2019 (via LIANA), CellCall (via LIANA), CellChatDB (via LIANA), CellChatDB v2, CellPhoneDB (via LIANA), CellPhoneDB v5, Cellinker (via LIANA), ConnectomeDB2025, ICELLNET (via LIANA), ICELLNET v2, LIANA consensus, LRdb, NicheNet v2, Qiao 2014, Ramilowski 2015, connectomeDB2020, iTALK; CCL signalling; secreted signaling; KEGG: hsa04060; Signaling by Chemokines; ligand-receptor; Chemokine: CC; secreted ligand; literature supported; cytokine; PMID 24218476, 22633458, 11449371
11. CCL4 (C-C motif chemokine 4): listed by Baccin 2019 (via LIANA), CellCall (via LIANA), CellTalkDB, Cellinker (via LIANA), ConnectomeDB2025, Guide to Pharmacology (via LIANA), LIANA consensus, LRdb, NicheNet v1, NicheNet v2, OmniPath ligrecextra, Pavlicev 2017, Qiao 2014, Ramilowski 2015, Raredon 2019, connectomeDB2020, iTALK; secreted ligand; literature supported; inhibition; cytokine; CCL; PMID 10699158, 12381680, 8530354, 7594543, 7545673, 10910894
12. CCL13 (C-C motif chemokine 13): listed by CellCall (via LIANA), CellChatDB (via LIANA), CellChatDB v2, CellPhoneDB (via LIANA), CellTalkDB, Cellinker (via LIANA), Guide to Pharmacology (via LIANA), Kirouac 2010 (via LIANA), LIANA consensus, LRdb, NicheNet v1, NicheNet v2, OmniPath ligrecextra, Pavlicev 2017, Ramilowski 2015, iTALK; CCL signalling; secreted signaling; KEGG: hsa04060; literature supported; stimulation; cytokine; PMID 10699158, 23846739, 8530354, 7545673, 12381680, 11994538, 9115216
13. CCL2 (C-C motif chemokine 2): listed by Baccin 2019 (via LIANA), CellCall (via LIANA), CellTalkDB, Cellinker (via LIANA), ConnectomeDB2025, HPMR (via LIANA), LIANA consensus, LRdb, NicheNet v1, NicheNet v2, OmniPath ligrecextra, Qiao 2014, Ramilowski 2015, Raredon 2019, connectomeDB2020, iTALK; secreted ligand; literature supported; stimulation; cytokine; CCL; PMID 10699158, 7679328, 8631787, 9115216
14. CCL18 (C-C motif chemokine 18): listed by CellCall (via LIANA), CellPhoneDB (via LIANA), CellTalkDB, LIANA consensus, NicheNet v2; PMID 32103204
15. CCL3L3: listed by CellChatDB v2, NicheNet v1, NicheNet v2, OmniPath ligrecextra, Qiao 2014; CCL signalling; secreted signaling; KEGG: hsa04060; predicted; stimulation; PMID 11449371, 9624164, 8530354, 7545673, 12381680, 10660125, 9115216, 22633458, 10202040, 11170631
16. CCL1 (C-C motif chemokine 1): listed by CellCall (via LIANA), NicheNet v1, NicheNet v2, Qiao 2014; predicted
17. CCL4L1 (C-C motif chemokine 4-like): listed by ConnectomeDB2025, LIANA consensus, NicheNet v2, connectomeDB2020; secreted ligand; PMID 15240137
18. CCL28 (C-C motif chemokine 28): listed by Kirouac 2010 (via LIANA), NicheNet v1, OmniPath ligrecextra; predicted; stimulation
19. PF4 (Platelet factor 4): listed by ConnectomeDB2025, NicheNet v1; inferred from the human pair; predicted; PMID 29930254
20. (-)-Morphine: listed by MetaLinksDB; metabolite binding; score 382
21. 2-Arachidonyl Glycerol ether: listed by MetaLinksDB; metabolite binding; score 205
22. AGT (Angiotensinogen): listed by NicheNet v1; predicted
23. ANXA1 (Annexin A1): listed by NicheNet v1; predicted
24. APLN (Apelin): listed by NicheNet v1; predicted
25. APP (Amyloid-beta precursor protein): listed by NicheNet v1; predicted
26. Acetaldehyde: listed by MetaLinksDB; metabolite binding; score 322
27. Acetylcholine: listed by MetaLinksDB; metabolite activation; score 921
28. Adenosine: listed by MetaLinksDB; metabolite binding; score 921
29. Alfentanil: listed by MetaLinksDB; metabolite binding; score 273
30. Amitriptyline: listed by MetaLinksDB; metabolite binding; score 286
31. Amoxapine: listed by MetaLinksDB; metabolite binding; score 214
32. Amphetamine: listed by MetaLinksDB; metabolite binding; score 275
33. Anandamide: listed by MetaLinksDB; metabolite binding; score 211
34. C3 (Complement C3): listed by NicheNet v1; predicted
35. C5 (Complement C5): listed by NicheNet v1; predicted
36. CCL13 (MCP-4): listed by Kirouac 2010
37. CCL19 (C-C motif chemokine 19): listed by NicheNet v1; predicted
38. CCL20 (C-C motif chemokine 20): listed by NicheNet v1; predicted
39. CCL21 (C-C motif chemokine 21): listed by NicheNet v1; predicted
40. CCL23 (Myeloid progenitor inhibitory factor-1 / MPIF-1): listed by Kirouac 2010
41. CCL25 (C-C motif chemokine 25): listed by NicheNet v1; predicted
42. CCL27 (C-C motif chemokine 27): listed by NicheNet v1; predicted
43. CCL4L2: listed by NicheNet v2
44. CORT (Cortistatin): listed by NicheNet v1; predicted
45. CXCL10 (C-X-C motif chemokine 10): listed by NicheNet v1; predicted
46. CXCL11 (C-X-C motif chemokine 11): listed by NicheNet v1; predicted
47. CXCL12 (Stromal cell-derived factor 1): listed by NicheNet v1; predicted
48. CXCL13 (C-X-C motif chemokine 13): listed by NicheNet v1; predicted
49. CXCL16 (C-X-C motif chemokine 16): listed by NicheNet v1; predicted
50. CXCL2 (C-X-C motif chemokine 2): listed by NicheNet v1; predicted
51. CXCL3 (C-X-C motif chemokine 3): listed by NicheNet v1; predicted
52. CXCL5 (C-X-C motif chemokine 5): listed by NicheNet v1; predicted
53. CXCL6 (C-X-C motif chemokine 6): listed by NicheNet v1; predicted
54. CXCL9 (C-X-C motif chemokine 9): listed by NicheNet v1; predicted
55. Carvedilol: listed by MetaLinksDB; metabolite binding; score 274
56. Chlorpromazine: listed by MetaLinksDB; metabolite binding; score 267
57. Ciprofloxacin: listed by MetaLinksDB; metabolite binding; score 282
58. Clenbuterol: listed by MetaLinksDB; metabolite binding; score 276
59. Cyclohexylamine: listed by MetaLinksDB; metabolite binding; score 307
60. D-Mannose: listed by MetaLinksDB; metabolite binding; score 322
61. Desipramine: listed by MetaLinksDB; metabolite binding; score 280
62. Dopamine: listed by MetaLinksDB; metabolite binding; score 925
63. GAL (Galanin peptides): listed by NicheNet v1; predicted
64. Glycine: listed by MetaLinksDB; metabolite binding; score 283
65. HEBP1 (Heme-binding protein 1): listed by NicheNet v1; predicted
66. Histamine: listed by MetaLinksDB; metabolite binding; score 941; metabolite activation
67. INSL5 (Insulin-like peptide INSL5): listed by NicheNet v1; predicted
68. KNG1 (Kininogen-1): listed by NicheNet v1; predicted
69. MG(0:0/20:4(5Z,8Z,11Z,14Z)/0:0): listed by MetaLinksDB; metabolite binding; score 910
70. NMS (Neuromedin-S): listed by NicheNet v1; predicted
71. NMU (Neuromedin-U): listed by NicheNet v1; predicted
72. NPB (Neuropeptide B): listed by NicheNet v1; predicted
73. NPW (Neuropeptide W): listed by NicheNet v1; predicted
74. NPY (Pro-neuropeptide Y): listed by NicheNet v1; predicted
75. Norepinephrine: listed by MetaLinksDB; metabolite binding; score 922
76. Nortriptyline: listed by MetaLinksDB; metabolite binding; score 286
77. Oxymetazoline: listed by MetaLinksDB; metabolite binding; score 270
78. PA(16:0/16:0): listed by MetaLinksDB; metabolite binding; score 322
79. PDYN (Proenkephalin-B): listed by NicheNet v1; predicted
80. PE(16:0/16:0): listed by MetaLinksDB; metabolite binding; score 322
81. PENK (Proenkephalin-A): listed by NicheNet v1; predicted
82. PMCH (Pro-MCH): listed by NicheNet v1; predicted
83. PNOC (Prepronociceptin): listed by NicheNet v1; predicted
84. POMC (Pro-opiomelanocortin): listed by NicheNet v1; predicted
85. PPBP (Platelet basic protein): listed by NicheNet v1; predicted
86. PPY (Pancreatic polypeptide prohormone): listed by NicheNet v1; predicted
87. PYY (Peptide YY): listed by NicheNet v1; predicted
88. Palmitic acid: listed by MetaLinksDB; metabolite binding; score 467; metabolite activation
89. Polyoxyethylene 40 monostearate: listed by MetaLinksDB; metabolite binding; score 287
90. Prazosin: listed by MetaLinksDB; metabolite binding; score 366
91. Prostaglandin E1: listed by MetaLinksDB; metabolite binding; score 271
92. Prostaglandin E2: listed by MetaLinksDB; metabolite binding; score 935
93. RLN3 (Relaxin-3): listed by NicheNet v1; predicted
94. Retinal: listed by MetaLinksDB; metabolite binding; score 322
95. SAA1 (Serum amyloid A-1 protein): listed by NicheNet v1; predicted
96. SCYA2: listed by Pavlicev 2017
97. SST (Somatostatin): listed by NicheNet v1; predicted
98. Serotonin: listed by MetaLinksDB; metabolite binding; score 928
99. Tamsulosin: listed by MetaLinksDB; metabolite binding; score 325
100. Thioproperazine: listed by MetaLinksDB; metabolite binding; score 275
101. Thymidine: listed by MetaLinksDB; metabolite binding; score 205
102. Trazodone: listed by MetaLinksDB; metabolite binding; score 209
103. Trehalose: listed by MetaLinksDB; metabolite binding; score 322
104. Valsartan: listed by MetaLinksDB; metabolite binding; score 417; metabolite activation
105. beta-Ionone: listed by MetaLinksDB; metabolite binding; score 322

Receptor: CCR1
Protein name: C-C chemokine receptor type 1